A lipid-related gene of Homo sapiens (LIPID MAPS Proteome Database).

Summary: The integral membrane protein encoded by this gene is a lysophosphatidic acid (LPA) receptor from a group known as EDG receptors. These receptors are members of the G protein-coupled receptor superfamily. Utilized by LPA for cell signaling, EDG receptors mediate diverse biologic functions, including proliferation, platelet aggregation, smooth muscle contraction, inhibition of neuroblastoma cell differentiation, chemotaxis, and tumor cell invasion. Two transcript variants encoding the same protein have been identified for this gene [provided by RefSeq, Jul 2008]
Similarity: Belongs to the G-protein coupled receptor 1 family.
KEGG pathways: Gap junction; PI3K-Akt signaling pathway; Rap1 signaling pathway
GO function: lysophosphatidic acid receptor activity (IEA); phospholipid binding (IEA)
GO process: activation of MAPK activity (IEA); bleb assembly (IEA); cellular response to oxygen levels (IEA); myelination (IEA); negative regulation of neuron projection development (IEA); positive regulation of apoptotic process (IEA); positive regulation of cytosolic calcium ion concentration involved in phospholipase C-activating G-protein coupled signaling pathway (IEA); positive regulation of dendritic spine development (IEA); positive regulation of Rho protein signal transduction (IEA); positive regulation of smooth muscle cell chemotaxis (IEA)
GO component: cytoplasm (IEA); dendritic shaft (IEA); dendritic spine (IEA); integral component of membrane (IEA); plasma membrane (IEA)
Domains: G protein-coupled receptor, rhodopsin-like; GPCR, rhodopsin-like, 7TM; Lysophosphatidic acid receptor; Lysophosphatidic acid receptor EDG-2

This is LPAR1, lysophosphatidic acid receptor 1 (Homo sapiens).